Mesophyll, cotyledon
Arabidopsis_thaliana, GreenCells

Tissue: cotyledon

Published markers (3):
- AT5G38410: RBCS3B; https://doi.org/10.1126/sciadv.abg8466
- AT5G38430: RBCS1B; https://doi.org/10.1016/j.devcel.2021.03.030
- AT5G38420: RBCS2B; https://doi.org/10.1126/sciadv.abg8466
